MNXR191545: reaction in the MetaNetX namespace

Reaction: 2 FADH2 (MNXM1105762) + 5 H(+) (MNXM1) + sulochrin (MNXM2287) + 2 O2 (MNXM735438) + 2 chloride (MNXM735978) = 2 FAD (MNXM1364149) + dihydrogeodin (MNXM97507) + 4 H2O (WATER)
Mass and charge balanced.
Compounds:
- FADH2 (MNXM1105762; chebi:58307), C27H33N9O15P2, charge -2, SMILES CC1=CC2=C(C=C1C)N(C[C@H](O)[C@H](O)[C@H](O)COP(=O)([O-])OP(=O)([O-])OC[C@H]1O[C@@H](N3C=NC4=C3N=CN=C4N)[C@H](O)[C@@H]1O)C1=C(N2)C(=O)NC(=O)N1
- H(+) (MNXM1; mnx:PROTON), H, charge 1, SMILES [H+]
- sulochrin (MNXM2287; chebi:77639), C17H15O7, charge -1, SMILES COC(=O)C1=CC(O)=CC(OC)=C1C(=O)C1=C(O)C=C(C)C=C1[O-]
- O2 (MNXM735438; chebi:15379), O2, charge 0, SMILES O=O
- chloride (MNXM735978; chebi:17996), Cl, charge -1, SMILES [Cl-]
- FAD (MNXM1364149; chebi:57692), C27H33N9O15P2, charge 0, SMILES CC1=CC2=C(C=C1C)N(C[C@H](O)[C@H](O)[C@H](O)COP(=O)(O)OP(=O)(O)OC[C@H]1O[C@@H](N3C=NC4=C3N=CN=C4N)[C@H](O)[C@@H]1O)C1=NC(=O)NC(=O)C1=N2
- dihydrogeodin (MNXM97507; chebi:150012), C17H12Cl2O7, charge -2, SMILES COC(=O)C1=CC(O)=CC(OC)=C1C(=O)C1=C([O-])C(Cl)=C(C)C(Cl)=C1[O-]
- H2O (WATER; mnx:WATER), H2O, charge 0, SMILES [H]O[H]
EC numbers: 1.14.19

The same reaction in each source database:
- MetaCyc RXN-13552: sulochrin + 2 chloride + 2 dioxygen + 2 FADH2 => dihydrogeodin + 4 H2O + 2 FAD
- Rhea 64312: sulochrin + 2 FADH2 + 2 chloride + 2 O2 = dihydrogeodin + 2 FAD + 4 H2O + H(+)
